Pyridoxine 5'-phosphate biosynthesis in Spinacia oleracea (Spinach)

Class: Cofactor biosynthesis

Sub-pathway: pyridoxine 5'-phosphate from D-erythrose 4-phosphate
Step 3 of 5: Phosphoserine aminotransferase, chloroplastic, gene PSA, UniProt P52877, EC 2.6.1.52
  O-phospho-L-serine + 2-oxoglutarate = 3-phosphooxypyruvate + L-glutamate [RHEA:14329] PMID:9037153
  4-(phosphooxy)-L-threonine + 2-oxoglutarate = (R)-3-hydroxy-2-oxo-4-phosphooxybutanoate + L-glutamate [RHEA:16573] PMID:9037153
  Cofactors: pyridoxal 5'-phosphate
  Location: Plastid, chloroplast
  Function: Catalyzes the reversible conversion of 3-phosphohydroxypyruvate to phosphoserine and of 3-hydroxy-2-oxo-4-phosphonooxybutanoate to phosphohydroxythreonine.
  Evidence for the pathway: experimental (PMID:9037153)
